microRNA: hsa-miR-922
Species: Homo sapiens
Database: DIANA-TarBase

Experimentally supported targets (191):
ACTN4, ACTR1B, ACTR2, ADAR, AHRR, ALAS1, ALG8, AP1G1, AP2B1, APP, ARCN1, ARHGDIA, ARHGEF2, ARL6IP1, ASB1, ASNSD1, ASXL1, ATP2A2, ATP2B1, ATP5MC3, B4GALT1, BACH1, BDKRB2, BNIP3L, BTG3,
C5orf24, CAB39, CBLB, CBX4, CCND1, CDC37, CDCA4, CDV3, CELF1, CENPB, CHAC1, CHMP4B, CNOT1, COL1A2, COMT, CRIM1, CRKL, CSRNP1, CTDSP2, CTSA, CTSC, CXCL5, CYFIP1, DCAF10, DDR2,
DEK, DPYSL2, DYRK1A, EED, EIF2AK1, EIF3D, ELOC, EMC7, FAM91A1, FBN1, FHIP2A, FNDC3B, FOXK1, FST, GADD45B, GGA3, GLB1, GNG12, HECTD4, HEG1, HERPUD1, HNRNPU, HSD17B4, HTT, HUWE1,
IL11, INSIG1, INTS11, IRF2BP2, IST1, ITPRIPL2, JAK1, JUNB, KDSR, KPNA4, LARP4B, LPAR1, LRP10, LRRC41, LSM14B, MLXIP, MME, MMP14, MORC3, MSN, MTHFD2, MYH9, NCOA3, NDUFS8, NFIC,
NFKB1, NIPA2, NOTCH2, NPC1, NPEPPS, NT5DC2, NUP214, NUP98, ODC1, OXSR1, PALM2AKAP2, PCBP1, PDXK, PHGDH, PID1, PLEC, PLEKHB2, PLK2, POLR3D, PPIF, PPP1R15A, PRNP, PRRC2C, PSMB1, PSMB5,
PSPH, PTBP1, PTBP3, PTMS, PUF60, QKI, RAB7A, RAP2B, RASA1, RBM33, RELA, RPN2, RPS25, RPS6KA3, SCD, SCRN1, SDF2, SEC24B, SEC31A, SETD1B, SETX, SH3RF1, SIK3, SIN3A, SIPA1L1,
SLC39A1, SMARCA5, SMIM13, SNRNP200, SNRPB, SNTB2, SON, SPTAN1, SRRM2, SSRP1, SV2A, SYNE3, SYT7, TAX1BP3, TBCC, TBL1XR1, TFPI2, THBS1, TIMP2, TLNRD1, TMED4, TNFRSF10B, TNRC18, TNRC6B, TOMM20,
UACA, UBAP2, UBE3A, UBE4A, UBR4, UGDH, USP22, WBP2, WSB1, XPO1, YWHAG, ZFHX3, ZMYM4, ZNF106, ZNF592, ZNF638
